Pathway figure: Activation of STAT3 is a key event in TLR4 signaling-mediated melanoma progression
Paper: Activation of STAT3 is a key event in TLR4 signaling-mediated melanoma progression. Xiu-Qiong Fu, et al. Cell Death Dis. 2020 Apr;11(4):246. PMC7171093, F7
Possible Homo sapiens genes, matched automatically to the figure's text: TLR4, STAT3, MYD88

Caption: TLR4 signaling activates STAT3 through MYD88 and TRIF, and subsequently upregulates a series of STAT3 target genes to promote melanoma progression.
